Organism: Homo sapiens

Complexes listed under this subunit:
1. [this subunit] x4 [PDB; PDB:1soj, PDB:8syc, PDB:1so2]

Subunit: PDE3B